FYVE, RhoGEF and PH domain-containing protein 5 (gene FGD5, UniProt Q6ZNL6, HMDBP08394, locus 3p25.1); also called Zinc finger FYVE domain-containing protein 23

Organism: Homo sapiens
Location: Cytoplasm; Cytoplasm (Probable); cytoskeleton (Probable)
General function: Involved in Rho guanyl-nucleotide exchange factor activity
Specific function: May activate CDC42, a member of the Ras-like family of Rho- and Rac proteins, by exchanging bound GDP for free GTP. May play a role in regulating the actin cytoskeleton and cell shape
Domains: PH (PF00169), FYVE (PF01363), RhoGEF (PF00621)

Associated metabolites
Guanosine triphosphate

Gene Ontology
Component: cell part; intracellular
Function: cation binding; rho guanyl-nucleotide exchange factor activity; ras guanyl-nucleotide exchange factor activity; small gtpase regulator activity; gtpase regulator activity; nucleoside-triphosphatase regulator activity; enzyme regulator activity; zinc ion binding; transition metal ion binding; binding; metal ion binding; ion binding
Process: regulation of cellular process; regulation of biological process; biological regulation; regulation of cell communication; regulation of signal transduction; regulation of small gtpase mediated signal transduction; regulation of ras protein signal transduction; regulation of rho protein signal transduction

References
PMID 14702039, PMID 15489334, PMID 17974005, PMID 16641997, PMID 10737800